MNXR171976: reaction in the MetaNetX namespace

Reaction: 2 oxidized [2Fe-2S]-[ferredoxin] + (9Z)-octadecenoyl-CoA + 2 H2O = 2 reduced [2Fe-2S]-[ferredoxin] + octadecanoyl-CoA + O2
Not balanced or not checked.
Compounds:
- oxidized [2Fe-2S]-[ferredoxin] (MNXM1089881; rheaG:10000)
- (9Z)-octadecenoyl-CoA (MNXM1364155; chebi:57387), C39H64N7O17P3S, charge -4, SMILES CCCCCCCC/C=C\CCCCCCCC(=O)SCCNC(=O)CCNC(=O)[C@H](O)C(C)(C)COP(=O)([O-])OP(=O)([O-])OC[C@H]1O[C@@H](N2C=NC3=C2N=CN=C3N)[C@H](O)[C@@H]1OP(=O)([O-])[O-]
- H2O (WATER; mnx:WATER), H2O, charge 0, SMILES [H]O[H]
- reduced [2Fe-2S]-[ferredoxin] (MNXM1089882; rheaG:10001)
- octadecanoyl-CoA (MNXM1104352; chebi:57394), C39H66N7O17P3S, charge -4, SMILES CCCCCCCCCCCCCCCCCC(=O)SCCNC(=O)CCNC(=O)[C@H](O)C(C)(C)COP(=O)([O-])OP(=O)([O-])OC[C@H]1O[C@@H](N2C=NC3=C2N=CN=C3N)[C@H](O)[C@@H]1OP(=O)([O-])[O-]
- O2 (MNXM735438; chebi:15379), O2, charge 0, SMILES O=O

The same reaction in each source database:
- Rhea 63352: octadecanoyl-CoA + 2 reduced [2Fe-2S]-[ferredoxin] + O2 + 2 H(+) = (9Z)-octadecenoyl-CoA + 2 oxidized [2Fe-2S]-[ferredoxin] + 2 H2O
